Organism: Methanosarcina acetivorans (strain ATCC 35395 / DSM 2834 / JCM 12185 / C2A)

Sub-pathway: coenzyme B and coenzyme M from coenzyme M-coenzyme B heterodisulfide
Step 1 of 1: Ferredoxin:CoB-CoM heterodisulfide reductase subunit A, gene hdrA1 (MA_3128), UniProt Q8TLB0, EC 1.8.7.3
  coenzyme B + coenzyme M + 2 oxidized [2Fe-2S]-[ferredoxin] = coenzyme M-coenzyme B heterodisulfide + 2 reduced [2Fe-2S]-[ferredoxin] + 2 H(+) [RHEA:55160] PMID:19968794
  Cofactors: [4Fe-4S] cluster, FAD
  Location: Cytoplasm
  Function: Part of a complex that catalyzes the reversible reduction of CoM-S-S-CoB to the thiol-coenzymes H-S-CoM (coenzyme M) and H-S-CoB (coenzyme B). Probably involved in methylotrophic methanogenesis but not in aceticlastic methanogenesis.
  Evidence for the pathway: curator inference
Step 1 of 1: Ferredoxin/F(420)H(2)-dependent CoB-CoM heterodisulfide reductase subunit A, gene hdrA2 (MA_2868), UniProt Q8TM02, EC 1.8.7.3, 1.8.98.4
  coenzyme B + coenzyme M + 2 oxidized [2Fe-2S]-[ferredoxin] = coenzyme M-coenzyme B heterodisulfide + 2 reduced [2Fe-2S]-[ferredoxin] + 2 H(+) [RHEA:55160] PMID:28174314
  coenzyme B + 2 oxidized coenzyme F420-(gamma-L-Glu)(n) + coenzyme M + 2 reduced [2Fe-2S]-[ferredoxin] + 4 H(+) = coenzyme M-coenzyme B heterodisulfide + 2 reduced coenzyme F420-(gamma-L-Glu)(n) + 2 oxidized [2Fe-2S]-[ferredoxin] [RHEA:55744] PMID:28174314
  Cofactors: [4Fe-4S] cluster, [2Fe-2S] cluster, FAD
  Location: Cytoplasm
  Evidence for the pathway: curator inference
Step 1 of 1: Ferredoxin:CoB-CoM heterodisulfide reductase subunit B, gene hdrB1 (MA_3126), UniProt Q8TLB2, EC 1.8.7.3
  coenzyme B + coenzyme M + 2 oxidized [2Fe-2S]-[ferredoxin] = coenzyme M-coenzyme B heterodisulfide + 2 reduced [2Fe-2S]-[ferredoxin] + 2 H(+) [RHEA:55160] PMID:19968794
  Cofactors: [4Fe-4S] cluster
  Location: Cytoplasm
  Evidence for the pathway: curator inference
Step 1 of 1: Ferredoxin/F(420)H(2)-dependent CoB-CoM heterodisulfide reductase subunit B, gene hdrB2 (MA_4237), UniProt Q8TIB8, EC 1.8.7.3, 1.8.98.4
  coenzyme B + coenzyme M + 2 oxidized [2Fe-2S]-[ferredoxin] = coenzyme M-coenzyme B heterodisulfide + 2 reduced [2Fe-2S]-[ferredoxin] + 2 H(+) [RHEA:55160] PMID:28174314
  coenzyme B + 2 oxidized coenzyme F420-(gamma-L-Glu)(n) + coenzyme M + 2 reduced [2Fe-2S]-[ferredoxin] + 4 H(+) = coenzyme M-coenzyme B heterodisulfide + 2 reduced coenzyme F420-(gamma-L-Glu)(n) + 2 oxidized [2Fe-2S]-[ferredoxin] [RHEA:55744] PMID:28174314
  Cofactors: [4Fe-4S] cluster
  Location: Cytoplasm
  Evidence for the pathway: curator inference
Step 1 of 1: Ferredoxin:CoB-CoM heterodisulfide reductase subunit C, gene hdrC1 (MA_3127), UniProt Q8TLB1, EC 1.8.7.3
  coenzyme B + coenzyme M + 2 oxidized [2Fe-2S]-[ferredoxin] = coenzyme M-coenzyme B heterodisulfide + 2 reduced [2Fe-2S]-[ferredoxin] + 2 H(+) [RHEA:55160] PMID:19968794
  Cofactors: [4Fe-4S] cluster
  Location: Cytoplasm
  Function: Part of a complex that catalyzes the reversible reduction of CoM-S-S-CoB to the thiol-coenzymes H-S-CoM (coenzyme M) and H-S-CoB (coenzyme B). Probably involved in methylotrophic methanogenesis but not in aceticlastic methanogenesis.
  Evidence for the pathway: curator inference
Step 1 of 1: Ferredoxin/F(420)H(2)-dependent CoB-CoM heterodisulfide reductase subunit C, gene hdrC2 (MA_4236), UniProt Q8TIB9, EC 1.8.7.3, 1.8.98.4
  coenzyme B + coenzyme M + 2 oxidized [2Fe-2S]-[ferredoxin] = coenzyme M-coenzyme B heterodisulfide + 2 reduced [2Fe-2S]-[ferredoxin] + 2 H(+) [RHEA:55160] PMID:28174314
  coenzyme B + 2 oxidized coenzyme F420-(gamma-L-Glu)(n) + coenzyme M + 2 reduced [2Fe-2S]-[ferredoxin] + 4 H(+) = coenzyme M-coenzyme B heterodisulfide + 2 reduced coenzyme F420-(gamma-L-Glu)(n) + 2 oxidized [2Fe-2S]-[ferredoxin] [RHEA:55744] PMID:28174314
  Cofactors: [4Fe-4S] cluster
  Location: Cytoplasm
  Evidence for the pathway: curator inference
Step 1 of 1: Dihydromethanophenazine:CoB--CoM heterodisulfide reductase subunit D, gene hdrD (MA_0688), UniProt Q8TSV7, EC 1.8.98.1
  methanophenazine + coenzyme B + coenzyme M = dihydromethanophenazine + coenzyme M-coenzyme B heterodisulfide [RHEA:18085]
  Cofactors: [4Fe-4S] cluster
  Function: Part of a complex that catalyzes the reversible reduction of CoM-S-S-CoB to the thiol-coenzymes H-S-CoM (coenzyme M) and H-S-CoB (coenzyme B).
  Evidence for the pathway: by similarity
Step 1 of 1: Dihydromethanophenazine:CoB--CoM heterodisulfide reductase subunit E, gene hdrE (MA_0687), UniProt Q8TSV8, EC 1.8.98.1
  methanophenazine + coenzyme B + coenzyme M = dihydromethanophenazine + coenzyme M-coenzyme B heterodisulfide [RHEA:18085]
  Cofactors: heme b
  Location: Cell membrane; Multi-pass membrane protein
  Evidence for the pathway: by similarity

Pathway: coenzyme M-coenzyme B heterodisulfide reduction (cofactor metabolism) in Methanosarcina acetivorans (strain ATCC 35395 / DSM 2834 / JCM 12185 / C2A).
